CCDC50: innate immunity interactions
Curated in InnateDB. Organism: Homo sapiens.

CCDC50 physically interacts with TNFAIP3 (physical interaction). two hybrid, PMID 18029035; anti tag coimmunoprecipitation, embryonic kidney cell line, PMID 18029035; coimmunoprecipitation, T cell, T-lymphocyte cell line, PMID 18029035
CCDC50 physically interacts with UBC (physical interaction). protein array, PMID 19285159; pull down, PMID 20654576; pull down, PMID 19285159; two hybrid, PMID 18029035
RIPK1 physically interacts with CCDC50 (physical interaction). coimmunoprecipitation, T cell, T-lymphocyte cell line, PMID 18029035; anti tag coimmunoprecipitation, embryonic kidney cell line, PMID 18029035